Phosphatidylethanolamine biosynthesis in Haemophilus ducreyi (strain 35000HP / ATCC 700724)

Class: Phospholipid metabolism

Sub-pathway: phosphatidylethanolamine from CDP-diacylglycerol
Step 2 of 2: Phosphatidylserine decarboxylase proenzyme, gene psd (HD_0649), UniProt Q7VNA7, EC 4.1.1.65
  a 1,2-diacyl-sn-glycero-3-phospho-L-serine + H(+) = a 1,2-diacyl-sn-glycero-3-phosphoethanolamine + CO2 [RHEA:20828]
  Cofactors: pyruvate
  Location: Cell membrane; Peripheral membrane protein
  Function: Catalyzes the formation of phosphatidylethanolamine (PtdEtn) from phosphatidylserine (PtdSer).
  Evidence for the pathway: by sequence model
